Curated chemical-gene interactions, Comparative Toxicogenomics Database (part 2 of 2)
Organism: Danio rerio

- ddx21, ddx4, dennd1c, derl2, dhdh.1, dhrs12, dhrs13a.1, dhrs13b.2, dhrs3a, dhx58, dip2a, dip2cb, dipk2aa, disp1, dlgap2a, dlk2, dmbx1b, dna2, dnaaf10, dnaaf2, dnah3, dnaja3a, dnajb1b, dnajb5, dnajc16l, dnase2, dnd1, dnm1b, dnmt3aa, dnmt3bb.2, dnpep, dnph1, doc2g, dok1a, dpf2, dpp6b, dpysl2a, dpysl4, dqx1, drd1b, dre-mir-21-1, dre-mir-29b-1, dre-mir-430b-5, drll.3, dspa, dtnba, dtnbp1b, dtx3lb.2, dub, dusp19b, dync2i1, dync2li1, dynll2a, dynll2b, eaf1, ebpl, ecsit, edil3a, ednrbb, eeig2a, eepd1, eevs, efhc1, efhd2, efl1, eif2b5, eif3eb, eif3hb, eif4ebp3l, ela2l, elac1, elavl4, elk3, elmo1, elovl6l, eme1, emg1, emp2, en1a, endou, enox1, ep300a, ep300b, epb41l3a, epha2a, ephb2b, ephx2, ephx5, epn1a, epoa, erc1b, erfl3, eri2, erich1, etaa1b, etf1a, ets2, etv5a, etv7, evx1, evx2, exo1, eya4, ezra, f11r.2, faah2b, fabp4a, fabp4b, fam113, fam131bb, fam163aa, fam20a, fam219ab, fam78ab, fam8a1a, fam8a1b, fancd2, fank1, fap, fars2, fasn2, fastkd1, fbp1a, fbrs, fbxl16, fbxo30b, fbxo32, fbxo33, fbxo36a, fbxo36b, fbxo7, fer1l4, fgf10b, fgf17, fgf18a, fgf1a, fgf3, fh, fhip1aa, fibcd1b, fibinb, fig4a, figla, fignl1, fkbp16, fkbp1ab, flot1a, flrt3, flt1, flt4 (PMID 39786591)
- flvcr2a, fmr1, fndc5b, fntb, fosab, foxa3, foxe1, foxg1c, foxl2l, foxn2a, foxn2b, foxo6b, foxq1b, frem1a, frmd4a, frmd7, frrs1b, frya, fstl4, ft1, ftcd, fthl27, fthl28, fthl29, fthl30, fthl31, ftr01, ftr14l, ftr30, ftr43, ftr61, fuca1.2, fynb, g3bp1, g3bp2b, g6pc1a.2, gabbr1a, gabra2a, gabra3, gabra5, gabrb3, gabrg1, gadd45aa, gadd45ga, gall, galnt16, gas1b, gask1b, gata3, gatd3, gbe1a, gbgt1l1, gbp, gcat, gch1, gdf7, gdf9, gdpd4a, gdpd4b, gfer, gfi1aa, gfi1b, gfral, ggt1a, ghrhra, gid4, gig2d, gipr, gja13.1, gjc4a.2, gjd4, gjz1, gkap1, gldc, glis1b, glud1b, glulb, gna15.2, gnai3, gnao1a, gnb5a, gnb5b, gng12a, gng3, gnl3, gnl3l, gnrh2, gnrhr2, golga7bb, got1, gpha2, gpr132b, gpr137, gpr137bb, gpr137c, gpr184, gpr55a, gpt, gpx3, gpx4a, grap2a, gria3a, grik1a, grip2a, grk5l, grk7a, grm4, grna, gsg1l2b, gsk3ab, gsr, gstp1.1, gstp1.2, gstt1a, gstt1b, gtpbp1l, gucy1a2, gucy1b2, gucy2ca, h1m, hadhb, hao2, hbegfb, hccsa.1, hcls1, hdac10, hdac11, hdac12, hddc2, hdx, he1.1, hebp2, helt, henmt1, hepacam2, herc2, herc56.3, hexd, hivep3a, hmbsa, hmga1b, hmgb3b, hmgn2, hmgxb3, hmmr, hmox1a, hmx3b, hoatz, hoga1, homeza (PMID 39786591)
- hook2, hoxa5a, hoxb1b, hoxb6a, hoxc10a, hoxc11b, hoxc12a, hoxc13a, hrasa, hs3st4, hsc70, hsd17b12a, hsd17b14, hsd17b7, hsf1, hsp90aa1.2, hsp90b1, hspa12a.3, hspbap1, hspbp1, htatip2, htr1aa, htr1d, htr2aa, htr6, htra4, hvcn1, hyal1, iba57, ical1, ice1, icn, icn2, id2a, iffo2b, ifi27.1, ifi27.7, ifi27.8, ifi35, ifi44f4, ifi44f5, ifih1, ifnphi2, ift88, igdcc3, igf2bp2a, igfbp1a, igfbp2b, igfbp6a, igsf9bb, ihhb, ikbip, il11b, il12bb, il21r.1, il22ra2, il2rb, il4i1, ildr1a, hacl2, impdh2, impg1b, inaa, inab, inhbb, inka1a, inka1b, inpp4ab, insig1, insl3, ip6k1, ipo8, iqgap3, iqsec1b, iqsec3a, iqub, irf2bp2a, irf4b, irf6, irf8, irgq1, irx3b, irx5a, isca1, isg15, isl2b, islr2, itga8, itga9, itgb6, itih5, itm2bb, itpk1b, itpr2, jade1, jam3a, jazf1a, josd1, jph3b, junba, kank1b, kansl1a, kansl1b, kat7b, katnal2, kbtbd7, kcna1b, kcnab2a, kcnh5b, kcnj14, kcnj19a, kcnj19b, kcnj20, kcnj3b, kcnj6, kcnk12l, kcnk18, kcnk2a, kcnk5a, kcnq2a, kctd1, kctd12.1, kctd2, kdm2ba, kera, khdc4, khsrp, kidins220b, kif1aa, kif21b, kif25, kif26ba, kif2a, kif3b, kif9, kitlgb, klf17, klf5b, klf7b, klhdc10, klhdc4, klhl21, kng1, knstrn, krt1-19d, krt4, krt94, lama1, lcp2b, ldhbb (PMID 39786591)
- ldhd, ldlrad3, lect2.3, leg1.1, leg1.2, letmd1, lft1, lgals1l1, lgals2a, lgals2b, lgals9l4, lgalslb, lgmn, lhfpl5b, lhx9, lifra, limk2, lin28aa, lin28ab, lin28b, lmo1, lmo7a, lmo7b, lonrf1, lonrf4, loxl5a, lpar5a, lratd2a, lratd2b, lrch4, lrfn2b, lrfn4a, lrguk, lrit2, lrmda, lrp10, lrp13a, lrp1ab, lrrc24, lrrc3, lrrc58a, lrrc8ab, lrrc8c, lrrc8db, lrtm1, lrtm2a, lta, lygl1, lygl2, lysmd3, lyst, maml2, man1a2, maneal, map2k4a, map3k1, map3k21, map3k22, map3k9, map7d3, mapk14b, mapk9, mapre2, mark2a, mark3b, mast3b, mat2ab, mat2al, max, mbd3a, mbd6, mboat4, mcee, mcfd2, mchr1b, mcm8, mcmdc2, mctp2b, mdfic2, mdga1, mdh1aa, mdh1b, mdp1, mecp2, med28, mef2b, mei4, meiob, meis3, memo1, mep1bb, mettl21cb, mettl26, mfap4.1, mfap4.10, mfap4.11, mfap4.12, mfap4.6, mffb, mfng, mfsd2aa, mhc1zja, mhc2d8.45b1, mhc2dbb, mhc2dcb, mical2a, mical3a, micall2a, micu1, micu3b, mid1ip1a, mief2, minpp1b, mir100-1, mir125a-2, mir2184, mir2188, mir24-3, misp3, mitfa, mkxa, mkxb, mlip, mmachc, mmp11b, mmp15b, mmp23bb, mmrn2a, mnx2a, mob2a, mogat3a, mov10a, mpeg1.1, mpg, mplkip, mpped1, mpst, mrm1, mrps14, mrps18c, ms4a17a.10, ms4a17a.16, ms4a17a.3, ms4a17a.6, ms4a17a.8, msh6, msrab, mta3, mtap, mtmr7b (PMID 39786591)
- mtnr1al, mtnr1c, mtss2b, mul3, mustn1a, mvp, mxd, mxra8b, mxtx2, mybl2b, mycb, mycbp, mycbpap, myh9b, myha, myhz1.3, myl1, myl10, myl2a, myl4, mylk4a, myo1d, myo1eb, myo1g, myo5c, myo9b, myot, mzt2b, naa40, nabp1b, naca, naif1, nanos2, napaa, napbb, nars1, nbeaa, ncf4, nckap1l, nckipsd, ncoa2, ndel1a, ndrg3b, ndufs8b, nebl, nefma, neil1, nek8, nell2b, nemp2, neto2b, neurl1ab, nfat5b, nfatc4, nfe2l2b, nfkbiab, nfkbiz, ngfb, nhsl1a, nicol1, nid2b, nif3l1, nipa1, nitr1f, nitr1i, nkd3l, nkx1-2a, nkx2.2a, nkx2-9, nkx3.3, nlgn2b, nlgn3a, nlgn4xb, nlrc3l, nlrp3, nlrx1, nmbr, nme4, nmnat1-rbp7a, nol4lb, nop9, nos1apb, noto, noxo1b, npas4a, npffr1l2, npffr1l3, npffr2a, nphp4, nppcl, nprl3, nr0b1, nr1h4, nr2f1a, nr2f1b, nr2f6a, nr5a2, nr6a1a, nrbp2b, nrg3b, nrl, nrros, nrsn1, nrsn1l, nrxn1a, nsg2, nsun6, ntn4, ntng2b, nts, nuak1a, nucb2b, nudt9, nup153, nwd2, oard1, oaz2a, obi1, ocrl, olfcd1, olfcg9, olfcx2, olfm3b, olfml3a, ophn1, opn1mw2, opn4a, opn4xa, or15.37, or30bt2, or30bt5, or42b2, or61a1, or61c2, or62b4, or64a1, or70a12, or90h3, or95a1, orai1b, osbpl3a, osbpl9, ostn, ovol1a, ovol1b, pabpc1l, pacs2, pacsin2, palm1b, pan3 (PMID 39786591)
- pappab, paqr7b, paqr9, pard3ab, pard6b, parn, parp14rs1, parp8, patl2, pax10, pax3a, pax3b, pbxip1a, pcbp2, pcdh11, pcdh9, pcmtd2a, pcmtl, pcnx2, pcolce2a, pde3a, pde4bb, pdgfd, pdha1b, pdlim2, pdlim7, pdzd4, pdzk1ip1, pdzrn4, peak3, per2, per3, pex5, pex5la, pgfb, pgghg, pggt1b, pgr, phf11, phf21aa, phf21b, phgdh, phlda2, phlda3, phospho2, phtf1, phykpl, pi4kab, picalma, pidd1, pigr, pim3, pimr109, pimr129, pimr50, pimr68, pimr88, pip4p2, pir, pitx3, pkn1b, pkp3a, pla2g4ab, plagl2, plch1, pld1a, plekhb1, plekhb2, plekhf2, plekhg2, plekhm1, plekho1a, pllp, plrdgb, pls1, plxna1a, plxnb1b, pmepa1, pmm1, pms1, pnp4a, pnp5b, pofut1, pofut3, poldip3, polm, polr3g, pomt2, pon1, ponzr4, ponzr6, pou4f2, pou4f3, pou5f3, pou6f2, pparg, ppfia1, ppfia2, ppiab, ppip5k1a, ppm1lb, ppp1cbl, ppp1r1b, ppp1r3db, ppp2r2bb, ppp2r2cb, ppp2r3a, ppp2r5eb, ppp6r3, ppt2a.2, prc1a, prdm10, prdx1, prelid1b, prelid3b, prf1.1, prf1.3, prg4a, prg4b, prkab1b, prkacbb, prkcba, prkcg, prkg1a, proca1, prodha, prodhb, prr16, prr35, prrg2, prrg4, prss1, prss59.1, prss60.2, prss60.3, prune1, prxl2b, prxl2c, psat1, psma6l, psmb8a, psme4a, pstpip1a, ptgdsb.1, ptgdsb.2, ptger4a, ptger4c, ptges3l, ptgfr, ptgfrna (PMID 39786591)
- pth1a, ptp4a2a, ptp4a2b, ptp4a3a, ptprfa, ptprnb, ptprua, pttg1, pum1, purg, pusl1, pwwp2b, pxdc1a, pxna, pycr1b, pygb, pym1, pyya, qdprb.1, qdprb.4, qkib, qpctla, qsox1, qtgal, rab27b, rab3c, rab3db, rab5c, rab8b, rabgef1, rac3b, rad23ab, radil, ranbp2, ranbp3a, rap1gapb, rapgef6, rapsn, rarga, rasd1, rasd2a, rasgrf2a, rasl11b, rassf11, rassf2a, rassf3, rassf8b, rbfox3b, rbm20, rbm25a, rbm33a, rbms3, rbp2b, rbp3, rcan2, rcc1, rcvrnb, rdh10a, rell1, rell2, renbp, rerea, rereb, rffl, rgrb, rgs14a, rgs14b, rgs4, rgs6, rgs7bpa, rgs7bpb, rhd, rho, rhobtb3, rhobtb4, rhocb, rhoq, rimkla, rims1a, rin1a, rmdn1, rmp24, rnaseh2c, rnaset2, rnaset2l, rnf103, rnf114, rnf150a, rnf185, rnf24, rnf31, rnf41l, rnft2, robo4, romo1, rpgrip1l, rprma, rps27l, rps6kc1, rreb1b, rrm2, rsrp1, rtn1b, rtn4b, rtn4rl2a, rttn, rundc1, runx1, runx1t1, rwdd3, rx2, rxfp3.3b, s100a1, s100z, s1pr5b, samd14, saraf, satb1b, sbno2a, scaf4b, scarf2, scn3b, scn8aa, scpp1, scrn2, sdhaf3, sdhda, sdk1a, sec23b, sec24c, sec31b, selenoo1, selenos, selenow2b, sema3h, sema5a, senp1, senp8, serinc2, serinc2l, serpina10b, serpinb14, serpinb1l1, serpine2, serpine3, sesn2, setd1ba, setd7, sgcb, sgcg (PMID 39786591)
- sgip1b, sgk2b, sgsm3, sh2b1, sh2d4a, sh3bp1, sh3glb2b, shank2b, shank3a, sharpin, shc2, shisa10.2, shisa10.4, shisa3, SHISA6, shisal1b, shmt1, shoc2, shtn1, shtn2, sid1, sik2b, sinup, sipa1l1, sirt2, ska3, slain2, slc10a1, slc10a7, slc13a4, slc16a4, slc19a3b, slc1a9, slc20a1b, slc22a31, slc23a1, slc25a15a, slc25a22a, slc25a29, slc25a29l, slc25a38a, slc25a46, slc25a47a, slc25a51a, slc25a51b, slc26a3.2, slc2a11b, slc2a11l, slc30a10, slc30a1b, slc35a1, slc35b2, slc35d2, slc36a1, slc38a5b, slc38a8b, slc44a5a, slc45a1, slc47a3, slc52a3-1, slc5a2, slc60a1b, slc60a2b, slc6a11a, slc6a18, slc6a19a.1, slc6a4a, slc6a6a, slc6a8, slc7a3a, slc7a3b, slc7a6, slc9a5, slco1c1, slco1f1, slco1f2, slitrk3b, slitrk6, smad2, smad6a, smarca4b, smc4, smg6, smim20, smox, smpd4, smpd5, smtla, smyd3, snai1b, snai3, snap23.2, snap29, snta1, snu13a, snx16, snx20, snx25, sobpb, socs3a, socs3b, sorbs2b, sorbs3, sos2, soul5, sowahd, sox13, sox4b, sp6, sp9, spag6, spam1, spata18, spata20, spata2l, spata6l, spc25, specc1lb, spef2, sphk1, spi1a, spi1b, spink2.1, spock1, spock3, spon2a, spop, spred3, sprn2, spsb4b, sptssa, sqstm1, srcin1b, srgap3, sri, srp54, srpx, srrm1, srsf1b, srsf7a, srsf9, ssbp2b, ssh2b, ssrp1b, sstr2b, sstr3a, sstr5, st6gal2a, stambpl1, stap2a (PMID 39786591)
- stard10, stard14, stau1, stau2, stbd1, stc2a, stk17al, stk17b, stk35, stk35l, stk38b, stmn2a, stpg1, stx11a, stx7l, stxbp1a, stxbp4, sult1st4, sult1st6, sun2, supt20h, supt3h, svila, svip, swap70b, syap1, sycn.1, syn2b, syncrip, syne1b, synrg, syt11b, syt15, syt17, syt1b, syt3, syt5b, syt7a, syt9a, sytl3, taar12e, taar20q, tab2, tac1, tac3a, tacr2, tal2, tanc1a, tanc2a, tap2a, tapt1a, tas1r1, tas1r2.1, tas1r2.2, tax1bp1a, tbc1d10c, tbc1d16, tbk1, tbkbp1, tbr1b, fastkd4, tbx15, tbx18, tbx2b, tbx4, tbx6, tcaim, tcf7, tcn2, tcnba, tcnbb, tdrd6b, tefa, tefb, tekt4, tent5ba, tent5bb, tepsin, terf1, tert, tex11, tfb1m, tfec, tgfa, tgfb1a, tgif2, th2, thpo, thrb, thsd7bb, thy1, tiam1a, tiam1b, tigarb, timp2a, tinagl1, tipin, tjap1, tjp1a, tk1, tktb, tlcd2, tlcd3ba, tle2c, tlr8b, tlx1, tm4sf1, tm4sf21a, tm6sf2b, tmc5, tmc6a, tmem125b, tmem126a, tmem130, tmem150c, tmem168a, tmem17, tmem178a, tmem184bb.1, tmem184c, tmem185a, tmem187, tmem196, tmem204, tmem255a, tmem264, tmem276a, tmem69, tmem71, tmem79a, tmem79b, tmem86a, tmem88a, tmem91, tmprss13b, tmprss4a, tmprss9, tmsb, tmtc2a, tmtops2b, tmub2, tnfrsf9b, tnfsf10l4, tnn, tnni1d, tnr, tollip, top1mt, top3b, tox2 (PMID 39786591)
- tp53, tp53bp2a, tp53inp1, tp53inp2b, tpm2, tpm4a, tpmt.1, tpmt.2, tppp, tprn, tpx2, traf3, trim107, trim2a, trim35-10, trim35-27, trim35-45, trim36, trim40, trim63a, trim63b, trim69, trip10b, trmo, trpc3, trpm3, trpm6, tspan12, tspan34b, tspan36, tspan7, tspan9a, tspearb, tspo, tstd3, ttc13, ttc28, ttc32, ttc39c, ttc7a, ttc9b, ttll10, ttyh2, tuba4l, tuba8l2, tube1, tuft1b, tulp4b, txnb, txndc11, ube2d1b, ube2j1, ube3b, ubiad1, ucn3l, ufl1, ugt2a5, ugt5b5, uhrf1, unc5da, uncx, unkl, unm_sa911, upb1, uqcc2, uraha, urahb, uroc1, usb1, ush1gb, usp13, usp25, usp34, usp43a, uts2a, uts2r4, vamp4, vamp8, vangl1, vat1, vat1l, vcpip1, vgll2b, vgll4b, vmo1b, vox, vps37bb, vrk2, vsnl1a, vstm2a, vtg4, vwa10.1, vwa10.2, vwa5a, wasla, wdfy1, wdr24, wdr26b, wdr31, wdr35, wdr76, wdr95, wfdc2, whrnb, wipi2, wiza, wnt6a, wnt8a, wnt8b, wnt9a, xaf1, xcr1b.1, xpa, xpc, xpnpep1, xpo4, yipf5, ypel2a, ypel3, ythdf2, ywhag1, zbtb34, zbtb37, zbtb44, zcchc2, zcchc4, zdhhc1, zdhhc16b, zdhhc3a, zdhhc5a, zdhhc5b, zfand4, zfhx3b, zfhx4, zfpm1, zfyve16, zmym2, znf1158, znf1162, znf271, znf384a, znf395a, znf513a, znf516, znf532, znf609a, znf692, znf706, znf740b, znf750 (PMID 39786591)
- znf800b, znf831, znfx1, znrf1, zp2.2, zp2.5, zp3.2, zp3d.1, zp3d.2, zp3e, zpax1, zpcx, zranb3, zw10 (PMID 39786591)

The compound affects the expression of mRNA:
- abcb11a, abcb5, abcc1, abcc8, abcc8b, acmsd, acot7, acp7, acta1a, adamts7, adck2, adcyap1r1b, adgrf8, adipor2, adora2b, adprhl1, adprm, aebp1b, agr2, agtr2, aig1, ak5l, aldh1l1, aldh3b1, aldoca, alg3, alx4b, ampd1, and3, angel2, angptl3, angptl7, ankha, ankk1, ankrd34ba, ankzf1, ano8a, ano9b, anos1a, aox5, aox6, ap3m1, ap4e1, apeh1, apnl, apoda.1, apol, aqp10a, aqp8b, arfgap3, arhgap27l, arhgef19, arhgef9b, arrdc3a, asb15a, asb4, atad5b, atg4db, atp1a1a.2, atp1a2a, atp1b1b, atp8b5a, atxn1a, b3gnt2a, b3gnt3.4, basp1, bbof1b, bcl11ab, bcl2l10, bco1, bfb, bin1a, bivm, blzf1, bokb, bora, brip1, bscl2l, btbd2a, btr12, c1galt1c1, c1qtnf5, c3b.1, c8g, ca10a, ca16b, ca5a, ca7, cab39l, cacna1g, calca, calm1a, camk1ga, camta1b, capn1b, capn3b, capn9, caspb, casq1a, castor1, cavin1a, cbfa2t3, ccdc106b, ccdc127b, ccdc13, ccdc186, ccdc32, ccdc80l2, cd2bp2, cd36, cd59b, cd81b, cd82b, cdca9, cdhr1a, cdk19, cdkn1ba, cel.1, cep20, cers3b, cers6, cetn2, cetp, chchd7, chia.3, chrnb5a, chrne, cisha, clcn4, cldn11a, clic5a, clptm1l, clstn1, clstn3, cmah, cmlc1, cmya5, cnbd1, cnga3a, cngk, cnn1a, cnr1, cntn4, col11a2, col19a1, col1a1a, col1a2, col2a1a, col2a1b, col4a5 (PMID 39786591)
- col6a1, col8a1b, comp, coq8b, coro2bb, coro7, cox5bb, cox6b2, cpb2, cplx4a, cpne5a, cpne8, cps1, cpvl, creld1a, crfb1, crtc1b, cryba1l2, cryba4, crybb1l1, crybb1l3, crygm2b, crygm2c, crygm2d10, crygm2d11, crygm2d13, crygm2d14, crygm2d15, crygm2d16, crygm2d18, crygm2d3, crygm2d4, crygm2d6, crygm2d8, crygm2e, crygm2f, crygm3, crygm4, crygmxl2, csdc2a, csf1ra, ctsla, cul1a, cxcl18b, cxcr5, cxxc5b, cyld2, cyp27a1.4, cyp2aa6, cyp2u1, daam2, dbn1, dcp1a, dct, defbl1, degs2, dera, desmb, dgat2, dgkza, dhrs13a.2, diabloa, diaph3, dip2ca, dipk2b, dlg1a, dnah10, dnajb4, dnajc14, dnajc6, dnase1, dnase1l1l, dock4a, dock9b, drd3, dre-let-7b, dre-mir-184-1, dre-mir-204-2, dre-mir-375-1, dusp26, dusp29, dync2h1, e2f5, ebf2, ecrg4b, ednrab, edrf1, efemp2a, egfl7, egr2a, eif2ak3, elapor1, eloal, emilin1a, eml2, endou2, epcam, epd, erg, esco2, esrrga, etsrp, etv4, evi5l, f10, fahd2a, faim2a, fam111a.1, fam151a, fam228a, fat3b, fbxl18, fbxw2, ferd3l, fetub, fezf1, fgfbp3, fgfrl1a, fgg, flna, fndc1, fndc4b, fnip2, fosaa, foxd7, foxp1b, foxp2, frem1b, fstl5, ftr02, ftr66, ftr86, ftr88, furina, fut9a, fyna, fzd8b, fzr1a, g6pc1b, gal3st3, galntl6, gapdhs, gbp1, gbp2, gcgra, gclc, gcnt3, gcnt4b.2, gdf3, gem (PMID 39786591)
- ghrh, ghrhrb, ghsra, gja8a, gli2b, glipr1b, glipr2l, glmnb, glo1, gltpd2b, gngt2b, gnmt, gpam, gpank1, gpc5c, gpd2, gpib, gpm6ab, gpm6ba, gpnmb, gpr142, gpr146, gpr153, gpr155a, gpr156, gpr183b, gpr83, gpr84, gpr85, gpsm2l, gra, grb14, greb1, grifin, grin3ba, grxcr1b, gtf2h2, guca1ab.1, gypc, haus2, havcr2, heatr4, her7, hgfb, hibadha, hlx1, hnrnpa1b, hnrnpd, hoxb9a, hs6st1a, hsd17b8, hsd3b2, hspb2, hspb9l, hspg2, hyal6, iglon5, igsf21a, ilf3a, illr2, impdh1a, inavab, inha, irx6a, iscub, itga1, itga6b, itpkca, ivns1abpa, ivns1abpb, iyd, jph2, kaznb, kcnc2, kcnc4, kcnip4a, kcnj11, kcnj1a.2, kctd20, kdf1a, kdr, kdrl, kif5aa, klf4, klhl10b.2, klhl40a, kmt5b, kntc1, kptn, krt1-19e, krt15, krt222, krt93, krt99, l1camb, l2hgdh, lama5, lamp1b, ldb2b, lemd1, lft2, lgalsla, lhx8a, lim2.5, lipf, lmbrd2b, lmtk3, loxl2b, lrit3a, lrp2b, lrp8, mab21l3, mafga, man1a1, map3k20a, map6a, matn4, mb, mblac2, mcm3l, mcm6l, mcoln1a, mdm2, med19a, mef2cb, mef2d, meis2a, metap1, mfge8a, slc68a1a, mhc1lja, mia, mib1, mir100-2, mir10a, mir125b-3, mir130b, mir196a-1, mir19c, mir200b, mir27d, mir30a, mir9-2, mir9-4, mirlet7g-2, mlx, mmp2, mos, mov10b.1, mpc2a (PMID 39786591)
- mpz, mrpl23, msi2a, mslna, msmbl, msrb3, mthfd1a, mtmr14, myadmb, mybpc3, myf5, myh14, myh7, myhc4, myhz2, myl7, mylpfb, myo10l1, myoz3a, myrfl, myt1la, nbeab, ncalda, ncaph2, ndrg1b, ndrg4, neb, nelfa, neurog3, ngfra, ngs, nherf4a, nitr1m, nitr9, nln, nlrp12l, nos2b, notum2, nox1, nphs2, npsn, nptna, nr1d2a, nr2e1, nrap, nrn1la, nrxn3a, ntmt2, ntng1a, ntng1b, nxnl1, oclnb, ogna, olfcq20, olfm1b, olfm3a, olfml3b, omgb, oprd1b, or30bx1, or42a6, or62c1, or62c4, or90h4, osbpl5, ostm1, otos, otpb, otud5b, oxgr1a.2, oxnad1, pah, papolg, pargl, parp2, parvg, pax2b, pbrm1l, pbx1a, pcare1, pcdh12, pcdh20l, pcdh2a22, pcdh7b, pcolceb, pcsk6, pde6gb, pdgfrl, pdlim3a, pdpr, pdyn, pfkfb4b, pgam1b, pgap4, pgm5, pgpep1, phactr1, phyhipla, pigp, pigrl3.5, pitrm1, pitx2, pla2g15, pld6, plekha7a, plekhg6, plg, plp2a, plpp7a, plppr3a, plvapa, plvapb, pmchl, pmt, pnhd, pnrc1, pnrc2, polr3k, pomcb, pou2f2a, pou3f1, ppa1a, ppm1nb, ppp1r13ba, ppp1r37, ppp1r3ab, prdm13, prdm14, primpol, prkag3a, prkcbb, prkcha, psd2, ptch1, ptger1a, ptpn21, ptpn23a, ptprn2, puf60b, pycard, pyroxd1, quob, rab1bb, rab3da, rab42b, rabggta, rad54b, rars2, rbfox1, rbms2a (PMID 39786591)
- rbp2a, rbpms2b, rerglb, rfxank, rgra, rhobtb2b, rhoub, rhpn2, riox2, rmnd5b, rnasel3, rnf128a, robo2, rom1b, rorb, rpap3, rps6kb1b, rpz3, rsbn1, rspo1, samsn1b, sap130a, sar1ab, scamp1, scamp2, scarf1, scfd2, scn4ba, sdcbp, selenou1a, serhl, serpina10a, serpinb1l4, serpinf2a, sfrp5, sfxn5a, sgf29, sgk1, sgms2a, sh3bp5lb, sh3tc2, shtn3, sirt7, six1a, six7, skp2, slc12a2, slc12a8, slc14a2, slc16a12b, slc16a6b, slc16a9a, slc17a9b, slc20a1a, slc22a6l, slc25a23a, slc25a48, slc2a15b, slc2a1c, slc2a3a, slc35a4, slc35g2b, slc46a3, slc47a2.1, slc5a9, slc6a13, slc6a1a, slc8a1a, slc8a3, slc8a4b, slc9a2, smap1, ppp4r3a, smu1b, smyhc2, snx1b, snx3, sod2, sox32, sparcl1, sparcl2, spock2, sptb, sptbn1, srsf1a, st3gal3b, st6galnac1.1, st8sia7.1, stard3, stox2a, strc1, stx1a, sult1st1, sult1st9, sult3st3, sult3st4, sult6b1, sumo2a, syne2a, syngr1a, syngr2b, syt13, taar10, taar11, taar19d, tbc1d9, tbp, tbr1a, tcf7l2, tdh2, tdo2a, tdrd1, tdrd15, tent5c, tescb, tet2, tfa, tfap2d, tfap2e, tfeb, tgm1l2, thada, thbs2b, them4, timp2b, tlr4ba, tmem120aa, tmem144b, tmem150ab, tmem163a, tmem179aa, tmem182a, tmem243a, tmem38a, tmem44, tnfrsf1a, tnnc1b, tnnc2.2, tnni1c, tnni2a.4, tnni2b.2, tnni4b.1, tnnt2e, tnnt3b, tns1a, tomm40, tp63, tpbgl, tpp2, tpte (PMID 39786591)
- trdn, trim25, trim35-13, trim35-22, trmt1, trpc4a, trpc6a, trpm1a, tsc22d2, tsen2, tspan5a, ttbk1a, ttc4, ttc9, ttyh3a, ttyh3b, tulp4a, twf2, twist3, uacab, ugt1b5, ugt5a2, ugt5c2, unc5ca, uox, vaspb, vil1, vrk3, vtcn1, vtg5, vwde, wee2, wfdc1, wfs1a, wif1, wnt8-2, xirp1, xirp2a, xirp2b, xkr7a, xrcc3, yars2, yjefn3, zc3h12b, zc3hc1, zfp36l1b, zfyve28, zglp1, zic6, zmat1, znf1007, znf1179, znf536, znf622, znf648, zp3c, zwilch (PMID 39786591)

Interactions in context:
- the compound inhibits the reaction [1-Methyl-4-phenyl-1,2,3,6-tetrahydropyridine results in decreased expression of TH mRNA] (PMID 23062100)
- the compound inhibits the reaction [1-Methyl-4-phenyl-1,2,3,6-tetrahydropyridine results in decreased expression of TH protein] (PMID 23062100)

Effects on cell and tissue processes:
- the compound inhibits the reaction [1-Methyl-4-phenyl-1,2,3,6-tetrahydropyridine results in increased cell death], in Diencephalon, Dopaminergic Neurons (PMID 23062100)
- the compound affects embryonic eye morphogenesis, in Embryo, Nonmammalian, Eye (PMID 38129683)
- the compound affects head morphogenesis, in Embryo, Nonmammalian, Head (PMID 38129683)
- the compound affects notochord morphogenesis, in Embryo, Nonmammalian, Notochord (PMID 38129683)
- the compound affects nutrient reservoir activity, in Embryo, Nonmammalian, Egg Yolk (PMID 38129683)
- the compound affects otolith morphogenesis, in Embryo, Nonmammalian, Ear (PMID 38129683)
- the compound affects pectoral fin morphogenesis, in Embryo, Nonmammalian, Animal Fins (PMID 38129683)
- the compound affects pericardium morphogenesis, in Embryo, Nonmammalian, Pericardium (PMID 38129683)
- the compound affects pigmentation, in Embryo, Nonmammalian (PMID 38129683)
- the compound results in decreased sprouting angiogenesis, in Embryo, Nonmammalian, Aorta, Blood Vessels (PMID 38129683)
- the compound affects swim bladder morphogenesis, in Embryo, Nonmammalian (PMID 38129683)

Compound: 3-(4-dimethylaminobenzylidene)-1,3-dihydroindol-2-one (MeSH C549541)
